Text mining of the figure suggests these Homo sapiens genes: TTK, ADCY10, BUB3, BUB1

Caption: Genomic stabilization by TTK. Inhibition of TTK protein kinase (TTK) leads to an increase in aneuploidy, lagging chromosomes, and mitotic catastrophe through its canonical role in the spindle assembly checkpoint (SAC) complex. Our findings demonstrate a novel role for TTK in the homologous recombination (HR) pathway. Inhibition of TTK with knockdown, kinase-dead constructs, and a clinical grade inhibitor, Bayer 1161909, decreases in the efficiency of HR but has no effect on non-homologous end joining (NHEJ). IR – ionizing radiation.
Paper: A novel role for TTK in homologous recombination: implications for breast cancer radiosensitivity. Benjamin C. Chandler, et al. Mol Cell Oncol. 2020;7(3):1737771. PMC7199749, Figure 1
Pathway figure: Genomic stabilization by TTK
